Ifnlr1 (MGI:MGI:2429859)
GO-CAM causal activity model. Organism: Mus musculus.

Annotated activities:
- Ifnlr1 has cytokine receptor activity [PMID 12483210]
- Ifnlr1 acts causally upstream of or within defense response to virus [PMID 18250457]